Caption: This schematic presents the steps in the adenosine and guanosine pathway leading to production of uric acid. ATP – Adenosine triphosphate, GMP – guanosine monophosphate, IMP – inosine monophosphate. Red arrows – higher accumulation, green arrow – low accumulation.
Paper: Metabolic Signature of Sun Exposed Skin Suggests Catabolic Pathway Overweighs Anabolic Pathway. Manpreet Randhawa, et al. PLoS One. 2014;9(3):e90367. PMC3946127, F4
Pathway figure: Metabolic Signature of Sun Exposed Skin Suggests Catabolic Pathway Overweighs Anabolic Pathway
